MNXR185826: protein O-mannose beta-1,4-N-acetylglucosaminyltransferase

Reaction: UDP + H(+) + bGlucNAc-14-Man-R = UDP-N-acetyl-alpha-D-glucosamine + O-D-MANNOSYL-PROTEIN
Mass and charge balanced.
Compounds:
- UDP (MNXM1102128; chebi:58223), C9H11N2O12P2, charge -3, SMILES O=C1C=CN([C@@H]2O[C@H](COP(=O)([O-])OP(=O)([O-])[O-])[C@@H](O)[C@H]2O)C(=O)N1
- H(+) (MNXM1; mnx:PROTON), H, charge 1, SMILES [H+]
- bGlucNAc-14-Man-R (MNXM744340; seedM:cpd37032), C17H28N2O12*3, charge 1, SMILES [*][NH2+][C@H](C([*])=O)[C@H]([*])O[C@H]1O[C@H](CO)[C@@H](O[C@@H]2O[C@H](CO)[C@@H](O)[C@H](O)[C@H]2NC(C)=O)[C@H](O)[C@@H]1O
- UDP-N-acetyl-alpha-D-glucosamine (MNXM1104529; chebi:57705), C17H25N3O17P2, charge -2, SMILES CC(=O)N[C@H]1[C@@H](OP(=O)([O-])OP(=O)([O-])OC[C@H]2O[C@@H](N3C=CC(=O)NC3=O)[C@H](O)[C@@H]2O)O[C@H](CO)[C@@H](O)[C@@H]1O
- O-D-MANNOSYL-PROTEIN (MNXM588346; seedM:cpd27692), C9H15NO7*3, charge 1, SMILES [*][NH2+][C@H](C([*])=O)C([*])O[C@H]1O[C@H](CO)[C@@H](O)[C@H](O)[C@@H]1O
EC numbers: 2.4.1.312 (protein O-mannose beta-1,4-N-acetylglucosaminyltransferase)

The same reaction in each source database:
- ModelSEED rxn44611: UDP-N-acetylglucosamine + O-D-MANNOSYL-PROTEIN = UDP + bGlucNAc-14-Man-R
